CFAP45 (coiled-coil domain containing 19)
Signalling relations curated in SPIKE. Organism: Homo sapiens.

- Interacts with: H2AX (IP) [PMID 20000738]